erf-2 (WB:WBGene00007032)
GO-CAM causal activity model. Organism: Caenorhabditis elegans.

Annotated activities:
- WBGene00007032 acts causally upstream of or within nematode male tail tip morphogenesis [genetic interaction: PMID 15030761]